Organism: Bos taurus
Type: enzyme
General function: Involved in Rab GTPase binding

Associated metabolites
Zinc

Protein: Melanophilin (gene MLPH, UniProt A2VDU9, BMDBP02433)